Pathway: L-methionine biosynthesis via de novo pathway
Organism: Pseudomonas entomophila (strain DSM 28517 / CCUG 61470 / CECT 7985 / L48)

Class: Amino-acid biosynthesis

Sub-pathway: L-methionine from L-homocysteine (MetE route)
Step 1 of 1: 5-methyltetrahydropteroyltriglutamate--homocysteine methyltransferase, gene metE (PSEEN4639), UniProt Q1I4X3, EC 2.1.1.14
  5-methyltetrahydropteroyltri-L-glutamate + L-homocysteine = tetrahydropteroyltri-L-glutamate + L-methionine [RHEA:21196]
  Cofactors: Zn(2+)
  Evidence for the pathway: by sequence model

Sub-pathway: O-succinyl-L-homoserine from L-homoserine
Step 1 of 1: Homoserine O-succinyltransferase, gene metXS (PSEEN0315), UniProt Q1IGC6, EC 2.3.1.46
  L-homoserine + succinyl-CoA = O-succinyl-L-homoserine + CoA [RHEA:22008]
  Location: Cytoplasm
  Function: Transfers a succinyl group from succinyl-CoA to L-homoserine, forming succinyl-L-homoserine.
  Evidence for the pathway: by sequence model
